A KEGG ortholog group

Functional classification
* KEGG Orthology (KO) > Brite Hierarchies > Protein families: genetic information processing > Spliceosome
* Spliceosome > Complex B > Other components > Complex B specific factors

This ortholog is IK cytokine.
KEGG ortholog K13109
Symbol: IK, RED, RER

Genes in model organisms
* Homo sapiens (human): IK
* Mus musculus (house mouse): Ik
* Drosophila melanogaster (fruit fly): beag
* Caenorhabditis elegans (nematode): smu-2
* Arabidopsis thaliana (thale cress): SMU2
* Rattus norvegicus (rat): Ik
* Danio rerio (zebrafish): ik
* Oryza sativa japonica (Japanese rice): 4349762

References
* Yeh PC et al. RED, a spindle pole-associated protein, is required for kinetochore localization of MAD1, mitotic progression, and activation of the spindle assembly checkpoint. J Biol Chem 287:11704-16 (2012) doi:10.1074/jbc.M111.299131
* Chung T et al. Plant SMU-1 and SMU-2 homologues regulate pre-mRNA splicing and multiple aspects of development. Plant Physiol 151:1498-512 (2009) doi:10.1104/pp.109.141705
